Grm7 (MGI:MGI:1351344)
Organism: Mus musculus
Type: Gene Ontology causal activity model

Annotated activities:
- Grm7 has calcium channel regulator activity [PMID 11584003]
- Grm7 has group III metabotropic glutamate receptor activity [PMID 9920659]
- Grm7 acts causally upstream of or within transmission of nerve impulse [PMID 11698585]
- Grm7 acts causally upstream of or within multicellular organismal response to stress [PMID 12814372]
- Grm7 acts causally upstream of or within behavioral fear response [PMID 9920659]
- Grm7 acts causally upstream of or within conditioned taste aversion [PMID 9920659]
- Grm7 acts causally upstream of or within adult behavior [PMID 12814372]
- Grm7 acts causally upstream of or within associative learning [PMID 16775145]
- Grm7 acts causally upstream of or within memory [PMID 16775145]
- Grm7 acts causally upstream of or within nervous system process [PMID 16204199]
- Grm7 acts causally upstream of or within short-term memory [PMID 15313036]
Other statements:
- Grm7 (part of signaling receptor complex) [PMID 23382219]